# phosphate transport system permease protein
KEGG ortholog K02037
Symbol: pstC

[Pathways]
* ABC transporters (map02010)

[Functional classification]
* KEGG Orthology (KO) > Brite Hierarchies > Protein families: signaling and cellular processes > Transporters
* Transporters > ABC transporters, prokaryotic type > Phosphate and amino acid transporters > Phosphate transporter

[Genes in model organisms]
* Escherichia coli K-12 MG1655: pstC
* Bacillus subtilis subsp. subtilis 168: pstC
* Mycobacterium tuberculosis H37Rv: pstC2, pstC1
* Pseudomonas aeruginosa PAO1: pstC
* Synechocystis sp. PCC 6803: pstC

[Cross-references]
* COG: COG0573
* TC: 3.A.1.7

[References]
* Braibant M et al. Identification of a second Mycobacterium tuberculosis gene cluster encoding proteins of an ABC phosphate transporter. FEBS Lett 394:206-12 (1996) PMID:8843165
* Nikata T et al. Molecular analysis of the phosphate-specific transport (pst) operon of Pseudomonas aeruginosa. Mol Gen Genet 250:692-8 (1996) PMID:8628229
* Lefevre P et al. Three different putative phosphate transport receptors are encoded by the Mycobacterium tuberculosis genome and are present at the surface of Mycobacterium bovis BCG. J Bacteriol 179:2900-6 (1997) PMID:9139906
* Braibant M et al. A Mycobacterium tuberculosis gene cluster encoding proteins of a phosphate transporter homologous to the Escherichia coli Pst system. Gene 176:171-6 (1996) PMID:8918249
* Webb DC et al. Mutational analysis of the Escherichia coli phosphate-specific transport system, a member of the traffic ATPase (or ABC) family of membrane transporters. A role for proline residues in transmembrane helices. J Biol Chem 267:24661-8 (1992) PMID:1447208
